# arginine Nomega-methyltransferase
KEGG ortholog K25595
Symbol: sznE, stzE
EC: 2.1.1.381

Functional classification
  KEGG Orthology (KO) > Not Included in Pathway or Brite > Unclassified: metabolism > Enzymes with EC numbers
  Enzymes > 2. Transferases > 2.1  Transferring one-carbon groups > 2.1.1  Methyltransferases > 2.1.1.381  arginine Nomega-methyltransferase

References
  Ng TL et al. An N-nitrosating metalloenzyme constructs the pharmacophore of streptozotocin. Nature 566:94-99 (2019) PMID:30728519
